# Tacrolimus Drug Metabolism Action Pathway (PW144968)

Organism: Homo sapiens
Category: Drug Action

## Compounds and other labels in the diagram
Tacrolimus